Physiological and Comparative Transcriptome Analyses of the High-Tillering Mutant mtn1 Reveal Regulatory Mechanisms in the Tillering of Centipedegrass (Eremochloa ophiuroides (Munro) Hack.)
Physiological and Comparative Transcriptome Analyses of the High-Tillering Mutant mtn1 Reveal Regulatory Mechanisms in the Tillering of Centipedegrass (Eremochloa ophiuroides (Munro) Hack.). Ling Li, et al. Int J Mol Sci. 2022 Oct;23(19):11580. PMC9569434, F5

DEGs involved in starch and sucrose metabolism. (A) Pathway in starch and sucrose metabolism, (B) Heatmap of DEGs involved in starch and sucrose metabolism. The expression data are the TPM values of the samples; red indicates upregulated expression, and blue indicates downregulated expression.
